Kinetic measurements of one enzymatic reaction
Homo sapiens: NAD+ nucleosidase (EC 3.2.2.5).
  forward direction; recombinant; pH 4.5, 21 °C; concentration(Nicotinate) 0.05 M, concentration(unknown compound) 0.0001 to 0.0003 mg/ml, Km(NADP+) 2e-05 ± 2e-06 M, concentration(NADP+) 1e-05 to 0.00016 M, Vmax 0.001268 ± 7.167e-05 mol s^-1 g^-1
Homo sapiens: NAD+ nucleosidase (EC 3.2.2.5), CD38 (P28907). Source: Identification of the enzymatic active site of CD38 by site-directed mutagenesis (PMID 10781610).
  forward direction
  values for mutant CD38 W125F, pH 4.5, 22.0 °C: Km(NADP+) 2.1e-05 M
  values for mutant CD38 W125Y, pH 4.5, 22.0 °C: Km(NADP+) 1.6e-05 M
Homo sapiens: NAD+ nucleosidase (EC 3.2.2.5), CD38 (P28907). Source: A Single Residue at the Active Site of CD38 Determines Its NAD Cyclizing and Hydrolyzing Activities (PMID 11278881).
  forward direction
  values for wildtype, pH 4.5, 21.0 °C: Km(NADP+) 2e-05 M
  values for mutant E146A, pH 4.5, 21.0 °C: Km(NADP+) 4.7e-05 M
  values for mutant E146F, pH 4.5, 21.0 °C: Km(NADP+) 0.00016 M
  values for mutant E146N, pH 4.5, 21.0 °C: Km(NADP+) 8.2e-05 M
  values for mutant E146L, pH 4.5, 21.0 °C: Km(NADP+) 0.000113 M
  values for mutant E146G, pH 4.5, 21.0 °C: Km(NADP+) 3.6e-05 M
  values for mutant E146D, pH 4.5, 21.0 °C: Km(NADP+) 8e-06 M

Reaction: NADP+ + Nicotinate <-> Nicotinamide + Nicotinic acid adenine dinucleotide phosphate (SABIO-RK)
Pathways: Calcium signaling pathway; Nicotinate and Nicotinamide metabolism
KEGG Reaction: R00119
MetaNetX Reaction: MNXR106397
Rhea Reaction: 38600
MetaCyc Reaction: RXN-13973